Enzyme: Deleted entry
EC 1.10.2.1
Class: Oxidoreductases > Acting on diphenols and related substances as donors > With a cytochrome as acceptor

Comment
* Deleted entry: L-ascorbate-cytochrome-b5 reductase. The activity is covered by EC 7.2.1.3, ascorbate ferrireductase (transmembrane)

History
* EC 1.10.2.1 created 1972, modified 2000, deleted 2021
